# HAS2
Organism: Homo sapiens
Identifier: Q92819
Protein name: Hyaluronan synthase 2

Regulation collected from pathway and interaction resources:
- PRKAA2 (5'-AMP-activated protein kinase catalytic subunit alpha-2) inhibits HAS2 [PhosphoSite, SIGNOR, iPTMnet; PMID 30394292, 21228273]
- HMMR (Hyaluronan mediated motility receptor) acts on HAS2 [HPMR, Ramilowski2015; PMID 1376732]
- RARG (Retinoic acid receptor gamma) activates HAS2 [SPIKE; PMID 15722343]
- SP1 (Transcription factor Sp1) activates HAS2 [SPIKE; PMID 16603733]
- SP3 (Transcription factor Sp3) activates HAS2 [SPIKE; PMID 16603733]
- Signalling regulators without a cited paper, each activates HAS2: GDF9 [Wang]
- SP1 (Transcription factor Sp1) represses transcription of HAS2 [ExTRI, GEREDB, NTNU.Curated, TRRUST, DoRothEA confidence D; PMID 16603733, 21795679]
- GLI1 (Transcription activator GLI1) induces transcription of HAS2 [Pavlidis2021; PMID 23313125]
- HNF4G (Hepatocyte nuclear factor 4-gamma) induces transcription of HAS2 [ExTRI, GOA, SIGNOR; PMID 23896584]
- MYC (Myc proto-oncogene protein) induces transcription of HAS2 [TFactS; PMID 11085504]
- PAX6 (Paired box protein Pax-6) induces transcription of HAS2 [ExTRI, NTNU.Curated; PMID 23342162]
- SP3 (Transcription factor Sp3) induces transcription of HAS2 [ExTRI, GEREDB, NTNU.Curated; PMID 16603733]
- STAT3 (Signal transducer and activator of transcription 3) induces transcription of HAS2 [ExTRI, NTNU.Curated; PMID 24847057]
- YY1 (Transcriptional repressor protein YY1) represses transcription of HAS2 [ExTRI, NTNU.Curated, TRRUST, DoRothEA confidence D; PMID 21795679]
- Transcription factors without a cited paper, each regulates transcription of HAS2: RARG [TFe, DoRothEA confidence A]
- hsa-let-7a targets the mRNA of HAS2 [miRTarBase; PMID 22871741]
- hsa-let-7b-5p targets the mRNA of HAS2 [miRTarBase; PMID 31736114]
- hsa-miR-202-3p targets the mRNA of HAS2 [miRTarBase; PMID 23334589]
- hsa-miR-23a-3p targets the mRNA of HAS2 [miRTarBase; PMID 31933920]
- hsa-miR-26b-5p targets the mRNA of HAS2 [miRTarBase; PMID 26887530]
- hsa-miR-376b-3p targets the mRNA of HAS2 [miRTarBase; PMID 37231239]
- Phosphorylation at Thr110 by PRKAA2 [PhosphoSite, SIGNOR; PMID 21228273]

Intercellular roles and location: adhesion, cell adhesion, cell surface, cell surface ligand, extracellular, intracellular, plasma membrane, receptor, transmembrane